Equation: oxidized 2[4Fe-4S]-[ferredoxin] + N,N-dimethylglycine + H2O = reduced 2[4Fe-4S]-[ferredoxin] + sarcosine + formaldehyde + 2 H(+)
Left side:
- oxidized 2[4Fe-4S]-[ferredoxin]: GENERIC:10004; reactive part [4Fe-4S](2+) cluster (CHEBI:33722, position 1); reactive part [4Fe-4S](2+) cluster (CHEBI:33722, position 2)
- N,N-dimethylglycine [N,N-dimethylglycine zwitterion]: CHEBI:58251; formula C4H9NO2, charge 0; SMILES C[NH+](C)CC(=O)[O-]
- H2O [water]: CHEBI:15377; formula H2O, charge 0; SMILES O
Right side:
- reduced 2[4Fe-4S]-[ferredoxin]: GENERIC:10002; reactive part [4Fe-4S](1+) cluster (CHEBI:33723, position 1); reactive part [4Fe-4S](1+) cluster (CHEBI:33723, position 2)
- sarcosine [sarcosine zwitterion]: CHEBI:57433; formula C3H7NO2, charge 0; SMILES C[NH2+]CC(=O)[O-]
- formaldehyde: CHEBI:16842; formula CH2O, charge 0; SMILES C=O
- 2 x H(+) [hydron]: CHEBI:15378; formula H, charge 1; SMILES [H+]
Reaction SMILES (left to right): [SH]12[Fe]3[SH]4[Fe]1[SH]1[Fe+]2[SH]3[Fe+]41.[SH]12[Fe]3[SH]4[Fe]1[SH]1[Fe+]2[SH]3[Fe+]41.C[NH+](C)CC(=O)[O-].[H]O[H]>>[SH]12[Fe]3[SH]4[Fe]1[SH]1[Fe]2[SH]3[Fe+]41.[SH]12[Fe]3[SH]4[Fe]1[SH]1[Fe]2[SH]3[Fe+]41.C[NH2+]CC(=O)[O-].[H]C([H])=O.[H+].[H+]
Status: approved, chemically balanced.

Enzymes curated in Swiss-Prot (1 proteins, 1 organisms):
- Chromohalobacter israelensis (strain ATCC BAA-138 / DSM 3043 / CIP 106854 / NCIMB 13768 / 1H11) (Chromohalobacter salexigens): ddhC (Q1QYW1; physiological direction left-to-right; experimental; PMID:32631860)

Literature: PMID:32631860

Enzyme classification: EC 1.5.7.3, N,N-dimethylglycine/sarcosine dehydrogenase (ferredoxin)
Cross-references: MetaCyc RXN-22744; KEGG R13028
Rhea entry RHEA:74167.
